Left side:
- (15Z)-tetracosenoyl-CoA [(15Z)-tetracosenoyl-CoA(4−)]: CHEBI:74128; formula C45H76N7O17P3S, charge -4; SMILES CCCCCCCC/C=C\CCCCCCCCCCCCCC(=O)SCCNC(=O)CCNC(=O)[C@H](O)C(C)(C)COP(=O)([O-])OP(=O)([O-])OC[C@H]1O[C@@H](n2cnc3c(N)ncnc32)[C@H](O)[C@@H]1OP(=O)([O-])[O-]
- sphing-4-enine [sphingosine(1+)]: CHEBI:57756; formula C18H38NO2, charge 1; SMILES CCCCCCCCCCCCC/C=C/[C@@H](O)[C@@H]([NH3+])CO
Right side:
- N-(15Z-tetracosenoyl)-sphing-4-enine [N-(15Z)-tetracosenoylsphingosine]: CHEBI:74450; formula C42H81NO3, charge 0; SMILES CCCCCCCC/C=C\CCCCCCCCCCCCCC(=O)N[C@@H](CO)[C@H](O)/C=C/CCCCCCCCCCCCC
- CoA [coenzyme A(4−)]: CHEBI:57287; formula C21H32N7O16P3S, charge -4; SMILES CC(C)(COP(=O)([O-])OP(=O)([O-])OC[C@H]1O[C@@H](n2cnc3c(N)ncnc32)[C@H](O)[C@@H]1OP(=O)([O-])[O-])[C@@H](O)C(=O)NCCC(=O)NCCS
- H(+) [hydron]: CHEBI:15378; formula H, charge 1; SMILES [H+]
Reaction SMILES (left to right): CCCCCCCC/C=C\CCCCCCCCCCCCCC(=O)SCCNC(=O)CCNC(=O)[C@H](O)C(C)(C)COP(=O)([O-])OP(=O)([O-])OC[C@H]1O[C@@H](N2C=NC3=C2N=CN=C3N)[C@H](O)[C@@H]1OP(=O)([O-])[O-].CCCCCCCCCCCCC/C=C/[C@@H](O)[C@@H]([NH3+])CO>>CCCCCCCC/C=C\CCCCCCCCCCCCCC(=O)N[C@@H](CO)[C@H](O)/C=C/CCCCCCCCCCCCC.CC(C)(COP(=O)([O-])OP(=O)([O-])OC[C@H]1O[C@@H](N2C=NC3=C2N=CN=C3N)[C@H](O)[C@@H]1OP(=O)([O-])[O-])[C@@H](O)C(=O)NCCC(=O)NCCS.[H+]
Status: approved, chemically balanced.

Literature: PMID:20937905

These participants make up RHEA:37111: (15Z)-tetracosenoyl-CoA + sphing-4-enine = N-(15Z-tetracosenoyl)-sphing-4-enine + CoA + H(+)
Gene Ontology function: GO:0050291 sphingosine N-acyltransferase activity
Specific form of: tetracosenoyl-CoA + sphing-4-enine = N-(tetracosenoyl)-sphing-4-enine + CoA + H(+) (RHEA:37123)
